Pathway: gluconeogenesis
Organism: Shigella boydii serotype 4 (strain Sb227)

Class: Carbohydrate biosynthesis

Member: Fructose-1,6-bisphosphatase class 1, gene fbp (SBO_4214), UniProt Q31TG8, EC 3.1.3.11
  beta-D-fructose 1,6-bisphosphate + H2O = beta-D-fructose 6-phosphate + phosphate [RHEA:11064]
  Cofactors: Mg(2+)
  Location: Cytoplasm
  Evidence for the pathway: by sequence model
Member: Phosphoenolpyruvate carboxykinase (ATP), gene pckA (SBO_3390), UniProt Q31VN1, EC 4.1.1.49
  oxaloacetate + ATP = phosphoenolpyruvate + ADP + CO2 [RHEA:18617]
  Cofactors: Mn(2+)
  Location: Cytoplasm
  Evidence for the pathway: by sequence model
Member: Glucose-6-phosphate isomerase, gene pgi (SBO_4053), UniProt Q31TX1, EC 5.3.1.9
  alpha-D-glucose 6-phosphate = beta-D-fructose 6-phosphate [RHEA:11816]
  Location: Cytoplasm
  Function: Catalyzes the reversible isomerization of glucose-6-phosphate to fructose-6-phosphate.
  Evidence for the pathway: by sequence model
Member: Triosephosphate isomerase, gene tpiA (SBO_3936), UniProt Q31U71, EC 5.3.1.1
  D-glyceraldehyde 3-phosphate = dihydroxyacetone phosphate [RHEA:18585]
  Location: Cytoplasm
  Evidence for the pathway: by sequence model
